RNF151 (Homo sapiens): relations recorded in Comparative Toxicogenomics Database

RNF151 is affected by 3,3',4,4',5-pentachlorobiphenyl [PMID 23146750]; aristolochic acid A [PMID 33212167].